A human signalling or metabolic network element (an asterisk marks a variant)

Definition:
(LMP2A+NEDD4) -| (LYN,SYK)

Steps:
1. (LMP2A+NEDD4) inhibits (LYN,SYK).

Perturbants:
  K19460 (LMP2A)  LMP2A; EBV latent membrane protein 2A

Genes:
  NEDD4; neural precursor cell expressed, developmentally down-regulated 4, E3 ubiquitin protein ligase (GeneID 4734)
  LYN; LYN proto-oncogene, Src family tyrosine kinase (GeneID 4067)
  SYK; spleen associated tyrosine kinase (GeneID 6850)

This network is EBV LMP2A to BCR signaling pathway.
KEGG network element N00488, Homo sapiens
Type: Pathogen

Network maps:
  TCR/BCR signaling (nt06537)
  Epstein-Barr virus (EBV) (nt06165)

Pathways:
  Epstein-Barr virus infection (hsa05169)

Diseases:
  Burkitt lymphoma (H00008)
  Hodgkin lymphoma (H00007)
  Nasopharyngeal cancer (H00054)

References:
  Longnecker R. Epstein-Barr virus latency: LMP2, a regulator or means for Epstein-Barr virus persistence? Adv Cancer Res 79:175-200 (2000) doi:10.1016/s0065-230x(00)79006-3
  El-Sharkawy A et al. Epstein-Barr Virus-Associated Malignancies: Roles of Viral Oncoproteins in Carcinogenesis. Front Oncol 8:265 (2018) doi:10.3389/fonc.2018.00265
  Dolcetti R and Masucci MG. Epstein-Barr virus: induction and control of cell transformation. J Cell Physiol 196:207-18 (2003) doi:10.1002/jcp.10263
